FOXC1 (forkhead box C1)
Homo sapiens, CollecTRI

Content: signed transcription factor to target gene interactions collected from curated and text-mined resources

Activated targets (18):
- ALX4 (ALX homeobox 4): GEREDB (sign from the factor's usual mode); PMID 14512019
- CCN2 (cellular communication network factor 2): ExTRI, NTNU curated; PMID 18508967
- CNMD (chondromodulin): ExTRI (sign from the factor's usual mode); PMID 15107420
- CXCL12 (C-X-C motif chemokine ligand 12): CytReg; PMID 22248045
- CXCR4 (C-X-C motif chemokine receptor 4): ExTRI, GEREDB, NTNU curated; PMID 18187037
- DLL1 (delta like canonical Notch ligand 1): GEREDB (sign from the factor's usual mode); PMID 11562355
- DLL4 (delta like canonical Notch ligand 4): ExTRI, GEREDB, NTNU curated; PMID 16678147, 18545664, 20238301
- FGF19 (fibroblast growth factor 19): ExTRI, GEREDB, NTNU curated, TRRUST; PMID 17000708
- FN1 (fibronectin 1): ExTRI, NTNU curated; PMID 18508967
- FOXO1 (forkhead box O1): ExTRI, GOA, NTNU curated, TRRUST; PMID 17993506, 21837767
- HEY2 (hes related family bHLH transcription factor with YRPW motif 2): ExTRI, GEREDB, NTNU curated; PMID 18545664
- MMP7 (matrix metallopeptidase 7): ExTRI, NTNU curated; PMID 22645147
- MSX2 (msh homeobox 2): ExTRI, GEREDB, NTNU curated; PMID 14512019, 15906377, 23145080
- NEDD9 (neural precursor cell expressed, developmentally down-regulated 9): ExTRI, NTNU curated; PMID 22911555
- NOTCH1 (notch receptor 1): NTNU curated; PMID 16678147
- SNAI1 (snail family transcriptional repressor 1): ExTRI, NTNU curated; PMID 22911555
- TFAM (transcription factor A, mitochondrial): NTNU curated; PMID 21784897
- TGFB1 (transforming growth factor beta 1): GEREDB (sign from the factor's usual mode); PMID 16759280

Repressed targets (1):
- CDH1 (cadherin 1): NTNU curated; PMID 22911555
